Organism: Homo sapiens

Regulation collected from pathway and interaction resources:
- FYN (Tyrosine-protein kinase Fyn) acts on [this gene product] [HPRD, PhosphoPoint, SPIKE; PMID 10744724, 16713569]
- ATM (Serine-protein kinase ATM) acts on [this gene product] [SPIKE; PMID 17525332]
- Binding partners, no direction known: KHDRBS1 [DOMINO, HPRD, SPIKE; PMID 10748127]; LBR [HPRD, SPIKE; PMID 10744724, 16189514]; PLXNA2 [HPRD, SPIKE; PMID 12421765, 17145710]; PRPF40A [HINT, HPRD, SPIKE; PMID 33961781, 15231748, 16713569]

Intercellular roles and location: intracellular

Target: FNBP4
Identifier: Q8N3X1
Protein name: Formin-binding protein 4